Regulon: MleR regulon
Organism: Lactobacillus plantarum WCFS1
Source: RegPrecise 3
Regulator type: Transcription factor
Regulation mode: activator
Size: 3 genes in 2 operons
Method: comparative genomics reconstruction; positions are relative to the first gene's start codon
Biological process: Malate utilization
Effector: L-malate
Regulator family: LysR
Regulator locus tag: lp_1116, lp_1115
Regulog: MleR - Lactobacillaceae

Regulated operons:
- mleR. Site: TATAAATATATTAAATA at -53 (score 5.4). Genes: mleR (lp_1116): Malate utilization transcrtional regulator MleR, LysR family.
- mleS-mleP. Site: TATTTAATATATTTATA at -138 (score 5.4). Genes: mleS (lp_1118): Malolactic enzyme; mleP (lp_1119): L-malate permease.
